Organophosphates
Rattus norvegicus, Comparative Toxicogenomics Database, MeSH D010755

Organophosphates results in decreased activity of protein:
- Ache, G6pd (PMID 16872049)
- Bche (PMID 3215484)
- Pnpla6 (PMID 8779279)

Organophosphates results in increased activity of protein:
- Gsr (PMID 16872049)

Interactions in context:
- Organophosphates binds to and results in decreased activity of ACHE protein (PMID 27551891)
